Text mining of the figure suggests these Homo sapiens genes: HDAC4, IRAK1, TRAF6, FOXP1-IT1

Caption: Diagram of the proposed Mac-1 signaling pathway that regulates the human FOXP1 gene expression. FOXP1 is a multi-promoter gene with both positive (FOXP1-IT1 lncRNA, CaMKIIδ) and negative (IRAK1 and HDAC4) regulators of gene expression. Ligand engagement and integrin clustering initiates “outside-in” signaling by Mac-1 that is accompanied by physical interaction between Mac-1 and IRAK1. The figure highlights localization of regulatory factors of FOXP1 gene in different cellular compartments, which change when cell transits from the status of Mac-1 non-clustering (upper panel) to that of Mac-1 ligand engagement and clustering (lower panel).
Paper: Leukocyte integrin signaling regulates FOXP1 gene expression via FOXP1-IT1 long non-coding RNA-mediated IRAK1 pathway. Can Shi, et al. Biochim Biophys Acta Gene Regul Mech. ;1862(4):493-508. PMC6492945, F9
Pathway figure: Schematic mechanism of Mac-1 regulation of human FOXP1 gene promoters and expression
